Left side:
- piceatannol: CHEBI:28814; formula C14H12O4, charge 0; SMILES Oc1cc(O)cc(/C=C/c2ccc(O)c(O)c2)c1
- O2 [dioxygen]: CHEBI:15379; formula O2, charge 0; SMILES O=O
Right side:
- 3,5-dihydroxybenzaldehyde: CHEBI:50204; formula C7H6O3, charge 0; SMILES O=Cc1cc(O)cc(O)c1
- 3,4-dihydroxybenzaldehyde: CHEBI:50205; formula C7H6O3, charge 0; SMILES O=Cc1ccc(O)c(O)c1
Reaction SMILES (left to right): OC1=CC(O)=CC(/C=C/C2=CC=C(O)C(O)=C2)=C1.O=O>>[H]C(=O)C1=CC(O)=CC(O)=C1.[H]C(=O)C1=CC(O)=C(O)C=C1
Status: approved, chemically balanced.

Enzymes curated in Swiss-Prot (5 proteins, 5 organisms):
- Mycosarcoma maydis (Corn smut fungus) (Ustilago maydis): RCO1, Resveratrol cleavage oxygenase 1 (A0A0D1E6L2; physiological direction left-to-right; experimental; PMID:21073977)
- Neurospora crassa (strain ATCC 24698 / 74-OR23-1A / CBS 708.71 / DSM 1257 / FGSC 987): cao-1, Carotenoid cleavage oxygenase 1 (Q7S860; physiological direction left-to-right; experimental; PMID:23893079, PMID:28493664)
- Aspergillus fumigatus (strain ATCC MYA-4609 / CBS 101355 / FGSC A1100 / Af293) (Neosartorya fumigata): rco1, Resveratrol cleavage oxygenase 1 (Q4W9H1; physiological direction left-to-right; by similarity)
- Botrytis cinerea (strain B05.10) (Noble rot fungus) (Botryotinia fuckeliana): rco1, Resveratrol cleavage oxygenase 1 (A0A384JIP2; physiological direction left-to-right; by similarity)
- Chaetomium globosum (strain ATCC 6205 / CBS 148.51 / DSM 1962 / NBRC 6347 / NRRL 1970) (Soil fungus): rco1, Resveratrol cleavage oxygenase 1 (Q2HHS4; physiological direction left-to-right; by similarity)

Literature: PMID:23893079, PMID:28493664, PMID:21073977

These participants make up RHEA:73815: piceatannol + O2 = 3,5-dihydroxybenzaldehyde + 3,4-dihydroxybenzaldehyde
